# GutR - Bacillales

Organism: Bacillales
Source: RegPrecise 3
Regulator type: Transcription factor
Regulation mode: activator
Genomes: Bacillus subtilis subsp. subtilis str. 168 (3 genes); Bacillus amyloliquefaciens FZB42 (3 genes)
Most common sites: ATAAAAGGACAGCGGCACTGTACTTTTAT, ATAAAAGTACAGTGCCGCTGTCCTTTTAT, ATAAAAGGACAGCCGCACTGTACTTTTTA, TAAAAAGTACAGTGCGGCTGTCCTTTTAT

Regulated gene orthologs, most conserved first:
- gutR (Transcriptional regulator of the sorbitol operon): 2 of 2 genomes (BSU06140, RBAM_006530)
- gutB (Sorbitol dehydrogenase (EC 1.1.1.14)): 2 of 2 genomes (BSU06150, RBAM_006540)
- gutA (Glucitol/sorbitol-specific transport protein): 2 of 2 genomes (BSU06160, RBAM_006550)

Biological process: Sorbitol utilization
Effector: Sorbitol
Regulator family: GutR
